Pathway: 7-cyano-7-deazaguanine biosynthesis
Organism: Escherichia coli O157:H7 (strain EC4115 / EHEC)

Class: Purine metabolism

Member: 7-cyano-7-deazaguanine synthase, gene queC (ECH74115_0530), UniProt B5Z3V1, EC 6.3.4.20
  7-carboxy-7-carbaguanine + NH4(+) + 2 ATP => 7-cyano-7-carbaguanine + 2 AMP + 2 diphosphate + 2 H(+) [RHEA:27982]
  7-carboxy-7-carbaguanine + ATP + H(+) => 7-carboxyadenylyl-7-carbaguanine + diphosphate [RHEA:85175]
  7-carboxyadenylyl-7-carbaguanine + NH4(+) => 7-amido-7-carbaguanine + AMP + 2 H(+) [RHEA:85179]
  7-amido-7-carbaguanine + ATP => 7-iminomethyladenylyl-7-carbaguanine + diphosphate [RHEA:85183]
  7-iminomethyladenylyl-7-carbaguanine => 7-cyano-7-carbaguanine + AMP + H(+) [RHEA:85187]
  Cofactors: Zn(2+)
  Evidence for the pathway: by sequence model
